Nitrogen metabolism in Acinetobacter baumannii ATCC 17978
Subsystem of iACB23LX: Novel high-quality model of A. baumannii ATCC 17978 (BioModels MODEL2309120001), a genome-scale metabolic model of Acinetobacter baumannii ATCC 17978. It holds 12 reactions and 12 genes.

1. FORAMD, EC 3.5.1.49
   Formamide + H2O => Formate + Ammonium  (cytosol)

2. Nitrate reductase (NADH) (NITR), EC 1.7.1.1, 1.7.1.2
   H+ + NADH + Nitrate => H2O + NAD+ + Nitrite  (cytosol)
   Genes: YP_001085029.1

3. Nitrite Reductase (NADH) (NTRIR2x), EC 1.7.1.15, 1.7.1.4
   5 H+ + 3 NADH + Nitrite => 2 H2O + 3 NAD+ + Ammonium  (cytosol)
   Genes: YP_001085033.1 or YP_001085034.1

4. Nitrite Reductase (NADPH) (NTRIR2y), EC 1.7.1.4
   5 H+ + 3 NADPH + Nitrite => 2 H2O + 3 NADP+ + Ammonium  (cytosol)
   Genes: YP_001085033.1 or YP_001085034.1

5. Nitrite reductase (NADH) (NTRIRx)
   5 H+ + 3 NADH + Nitrite => H2O + 3 NAD+ + Ammonium hydroxide  (cytosol)
   Genes: YP_001085033.1

6. Nitrite reductase (NADPH) (NTRIRy), EC 1.7.1.4
   5 H+ + 3 NADPH + Nitrite => H2O + 3 NADP+ + Ammonium hydroxide  (cytosol)
   Genes: YP_001085033.1

7. ethylnitronate:oxygen 2-oxidoreductase (nitrite-forming) (R00025)
   Ethylnitronate + O2 + Reduced FMN + H+ => Acetaldehyde + Nitrite + FMN C17H19N4O9P + H2O  (cytosol)
   Genes: YP_001085513.1

8. Glutamate dehydrogenase (NAD) (GDH1), EC 1.4.1.2, 1.4.1.3, 1.4.1.4
   L-Glutamate + H2O + NAD+ <=> 2-Oxoglutarate + 2 H+ + NADH + Ammonia  (cytosol)
   Genes: YP_001084060.1 or YP_001086133.1

9. Glutamate dehydrogenase (NADP) (GLUDy), EC 1.4.1.13, 1.4.1.3, 1.4.1.4
   L-Glutamate + H2O + NADP+ <=> 2-Oxoglutarate + H+ + NADPH + Ammonium  (cytosol)
   Genes: YP_001084060.1 or YP_001086133.1

10. Glutamate synthase  NADH2 (GLUSx), EC 1.4.1.14
   2-Oxoglutarate + L-Glutamine + H+ + NADH => 2 L-Glutamate + NAD+  (cytosol)
   Genes: YP_001085074.1

11. Glutamine synthetase (GLNS), EC 6.3.1.2
   ATP + L-Glutamate + Ammonium => ADP + L-Glutamine + H+ + Phosphate  (cytosol)
   Genes: YP_001085165.1 or YP_001085373.1

12. Glutamate synthase (NADPH) (GLUSy), EC 1.4.1.13
   2-Oxoglutarate + L-Glutamine + H+ + NADPH => 2 L-Glutamate + NADP+  (cytosol)
   Genes: YP_001085074.1 or YP_001085930.1 or (YP_001086181.1 and YP_001086182.1)

Genes: YP_001084060.1, YP_001086133.1, YP_001085165.1, YP_001085373.1, YP_001085074.1, YP_001085930.1, YP_001086181.1, YP_001086182.1, YP_001085029.1, YP_001085033.1, YP_001085034.1, YP_001085513.1